Relations of Homo sapiens XKRYP7 in Comparative Toxicogenomics Database, through Pathway Commons

XKRYP7 is affected by cadmium atom [PMID 35301059].